ModelSEED model template for core metabolism, version 6. Each reaction is followed by the functional roles that bring it into a model.

NADP + Protein dithiol <=> NADPH + H+ + Protein disulfide (rxn06526; conditional)
  requires: Cytochrome c-type biogenesis protein DsbD, protein-disulfide reductase (EC 1.8.1.8)
NADH + H+ + d-biotin d-sulfoxide => H2O + NAD + BIOT (rxn08178; conditional)
  requires: Biotin sulfoxide reductase (EC 1.-.-.-) OR Biotin sulfoxide reductase OR Free methionine-(S)-sulfoxide reductase
NADPH + H+ + Ubiquinone-8 => NADP + Ubiquinol-8 (rxn08977; conditional)
  requires: NAD(P)H-quinone oxidoreductase chain K (EC 1.6.5.2) AND NAD(P)H-quinone oxidoreductase subunit 3 (EC 1.6.5.2) AND NAD(P)H-quinone oxidoreductase chain 5 (EC 1.6.5.2) AND NAD(P)H-quinone oxidoreductase chain J (EC 1.6.5.2) AND NAD(P)H-quinone oxidoreductase chain H (EC 1.6.5.2) AND NAD(P)H-quinone oxidoreductase chain I (EC 1.6.5.2)

The pathway above is Respiration.